A KEGG ortholog group

This ortholog is spermatogenesis-associated protein 4.
KEGG ortholog K25616
Symbol: SPATA4

## Genes in model organisms
Homo sapiens (human): SPATA4
Rattus norvegicus (rat): Spata4
